Nitroglycerin degradation pathway (EAWAG Biocatalysis/Biodegradation Database)

Nitroglycerin (NG) is a well-known nitrate ester and an important component of dynamite and other propellants. NG is toxic to algae, invertebrate, and vertebrates. Nitrosubstituted compounds are widely distributed in the environment because of their use in explosives, dyes, and agricultural chemicals.
Pseudomonas putida II-B and Pseudomonas fluorescens I-C are capable of utilizing nitroglycerin as a sole nitrogen source (Blehert, D., et al., 1997). NG reductase catalyzes the NADPH-dependent denitration of NG. The Pseudomonas NG reductases were shown not to be reactive with mononitrate glycerol esters. Yet, nitroglycerin has been shown to be mineralized under anaerobic conditions (C. Chritodoulatos, S. Bhaumik and B. Brodman, 1997, Anaerobic biodegradation of nitroglycerin. Water Res. 31:1462-1470). Thus, the last step shown below is hypothesized to indicate that bacterial nitroglycerine metabolism enters intermediary metabolism.
Organisms known to start this pathway: Pseudomonas fluorescens I-C; Pseudomonas putida II-B.

Reactions in order from the starting compound:
1. xenobiotic reductase (EC 1.6.99.1): Nitroglycerin (NG) + NADPH => 1,2-Dinitroglycerol + NADP+ + NO2-; rule bt0058: aliphatic Nitroester to Hydroxyaliphatic + Nitrite; reference: Blehert DS, Fox BG, Chambliss GH. J Bacteriol (1999) 181(20): 6254-63.
2. xenobiotic reductase (EC 1.6.99.1): Nitroglycerin (NG) + NADPH => 1,3-Dinitroglycerol + NADP+ + NO2-; rule bt0058: aliphatic Nitroester to Hydroxyaliphatic + Nitrite; reference: Blehert DS, Fox BG, Chambliss GH. J Bacteriol (1999) 181(20): 6254-63.
3. xenobiotic reductase (EC 1.6.99.1): 1,2-Dinitroglycerol + NADPH => 2-Mononitroglycerol + NADP+ + NO2-; rule bt0058: aliphatic Nitroester to Hydroxyaliphatic + Nitrite; reference: Blehert DS, Fox BG, Chambliss GH. J Bacteriol (1999) 181(20): 6254-63.
4. xenobiotic reductase (EC 1.6.99.1): 1,2-Dinitroglycerol + NADPH => 1-Mononitroglycerol + NADP+ + NO2-; rule bt0058: aliphatic Nitroester to Hydroxyaliphatic + Nitrite; reference: Blehert DS, Fox BG, Chambliss GH. J Bacteriol (1999) 181(20): 6254-63.
5. xenobiotic reductase (EC 1.6.99.1): 1,3-Dinitroglycerol + NADPH => 1-Mononitroglycerol + NADP+ + NO2-; rule bt0058: aliphatic Nitroester to Hydroxyaliphatic + Nitrite; reference: Blehert DS, Fox BG, Chambliss GH. J Bacteriol (1999) 181(20): 6254-63.
6. xenobiotic reductase (EC 1.6.99.1): 2-Mononitroglycerol + NADPH => Glycerol + NADP+ + NO2-; rule bt0058: aliphatic Nitroester to Hydroxyaliphatic + Nitrite; reference: Blehert DS, Fox BG, Chambliss GH. J Bacteriol (1999) 181(20): 6254-63.
7. xenobiotic reductase (EC 1.6.99.1): 1-Mononitroglycerol + NADPH => Glycerol + NADP+ + NO2-; rule bt0058: aliphatic Nitroester to Hydroxyaliphatic + Nitrite; reference: Blehert DS, Fox BG, Chambliss GH. J Bacteriol (1999) 181(20): 6254-63.

Text map:
                    Nitroglycerin (NG)
                  Pseudomonas putida II-B
                Pseudomonas fluorescens I-C
                     |              |
                     |              |
          xenobiotic |              | xenobiotic
           reductase |              | reductase
                     |              |
                     v              v
     1,2-Dinitroglycerol          1,3-Dinitroglycerol
               |                             |
               +--------------------+        |
    xenobiotic |         xenobiotic |        | xenobiotic
     reductase |          reductase |        | reductase
               |                    |        |
               v                    v        v
     2-Mononitroglycerol           1-Mononitroglycerol
               |                             |
               |                             |
    xenobiotic |                             | xenobiotic
     reductase |                             | reductase
               |                             |
               +-------> Glycerol <----------+
                            |
                            |
                            |
                            v
                       Intermediary
                        Metabolism
                          (KEGG)